Regulon: YhgD regulon
Species: Bacillus amyloliquefaciens FZB42
Database: RegPrecise 3
Regulator family: TetR
Regulator locus tag: RBAM_010380
Regulog: YhgD - Bacillales
Regulator type: Transcription factor
Size: 2 genes in 2 operons
Method: comparative genomics reconstruction; positions are relative to the first gene's start codon

Regulated operons:
Operon yhgE
  Site: TGACCGTTTTGTCAAATGAGTCA at -46 (score 5.8)
  yhgE (RBAM_010390): Predicted membrane protein
Operon yhgD
  Site: TGACTAAAACGTTCAAACGGTCA at -42 (score 5.8)
  yhgD (RBAM_010380): Transcriptional regulator, TetR family
